Guanosine diphosphate
Organism: Homo sapiens

Receptors in cell-cell communication lists:
1. ADRA1B (Alpha-1B adrenergic receptor): listed by MetaLinksDB; metabolite binding; score 900
2. ADRA2A (Alpha-2A adrenergic receptor): listed by MetaLinksDB; metabolite activation; score 900
3. ADRA2C (Alpha-2C adrenergic receptor): listed by MetaLinksDB; metabolite activation; score 900
4. ADRB2 (Beta-2 adrenergic receptor): listed by MetaLinksDB; metabolite binding; score 900
5. AGTR2 (Type-2 angiotensin II receptor): listed by MetaLinksDB; metabolite binding; score 900
6. AVPR2 (Vasopressin V2 receptor): listed by MetaLinksDB; metabolite binding; score 900
7. CCR3 (C-C chemokine receptor type 3): listed by MetaLinksDB; metabolite binding; score 900
8. CCR5 (C-C chemokine receptor type 5): listed by MetaLinksDB; metabolite binding; score 900
9. CHRM1 (Muscarinic acetylcholine receptor M1): listed by MetaLinksDB; metabolite binding; score 900
10. CSF1R (Macrophage colony-stimulating factor 1 receptor): listed by MetaLinksDB; metabolite activation; score 907
11. CXCR4 (C-X-C chemokine receptor type 4): listed by MetaLinksDB; metabolite binding; score 900
12. EGFR (Epidermal growth factor receptor): listed by MetaLinksDB; metabolite activation; score 909
13. F2R (Proteinase-activated receptor 1): listed by MetaLinksDB; metabolite binding; score 900
14. F2RL2 (Proteinase-activated receptor 3): listed by MetaLinksDB; metabolite binding; score 900
15. F2RL3 (Proteinase-activated receptor 4): listed by MetaLinksDB; metabolite binding; score 900; metabolite activation
16. FPR1 (N-formyl peptide receptor 1): listed by MetaLinksDB; metabolite binding; score 900
17. FZD2 (Frizzled-2): listed by MetaLinksDB; metabolite binding; score 900
18. FZD3 (Frizzled-3): listed by MetaLinksDB; metabolite binding; score 900
19. FZD4 (Frizzled-4): listed by MetaLinksDB; metabolite binding; score 900
20. FZD5 (Frizzled-5): listed by MetaLinksDB; metabolite binding; score 900
21. FZD6 (Frizzled-6): listed by MetaLinksDB; metabolite binding; score 900
22. GLP1R (Glucagon-like peptide 1 receptor): listed by MetaLinksDB; metabolite binding; score 900
23. HTR2C (5-hydroxytryptamine receptor 2C): listed by MetaLinksDB; metabolite binding; score 900
24. ITGA1 (Integrin alpha-1): listed by MetaLinksDB; metabolite activation; score 900
25. ITGB1 (Integrin beta-1): listed by MetaLinksDB; metabolite activation; score 900
26. KIT (Mast/stem cell growth factor receptor Kit): listed by MetaLinksDB; metabolite activation; score 900
27. NGFR (Tumor necrosis factor receptor superfamily member 16): listed by MetaLinksDB; metabolite binding; score 900
28. NTRK1 (High affinity nerve growth factor receptor): listed by MetaLinksDB; metabolite binding; score 900
29. OPRM1 (Mu-type opioid receptor): listed by MetaLinksDB; metabolite binding; score 900
30. P2RY1 (P2Y purinoceptor 1): listed by MetaLinksDB; metabolite binding; score 900
31. P2RY12 (P2Y purinoceptor 12): listed by MetaLinksDB; metabolite binding; score 900
32. P2RY2 (P2Y purinoceptor 2): listed by MetaLinksDB; metabolite binding; score 900
33. PTGER1 (Prostaglandin E2 receptor EP1 subtype): listed by MetaLinksDB; metabolite binding; score 900
34. PTGIR (Prostacyclin receptor): listed by MetaLinksDB; metabolite binding; score 900
35. RIGI (Antiviral innate immune response receptor RIG-I): listed by MetaLinksDB; metabolite binding; score 800
36. S1PR1 (Sphingosine 1-phosphate receptor 1): listed by MetaLinksDB; metabolite activation; score 900
37. TBXA2R (Thromboxane A2 receptor): listed by MetaLinksDB; metabolite binding; score 900